MNXR106319: Utilized transport

Reaction: (R)-carnitine (MNXM1105737) [side 1] + (9Z)-octadecenoate (MNXM1364393) [side 2] = (R)-carnitine (MNXM1105737) [side 2] + (9Z)-octadecenoate (MNXM1364393) [side 1]
Mass and charge balanced. Transport between compartments.
Compounds:
- (R)-carnitine (MNXM1105737; chebi:16347), C7H15NO3, charge 0, SMILES C[N+](C)(C)C[C@H](O)CC(=O)[O-]
- (9Z)-octadecenoate (MNXM1364393; chebi:30823), C18H33O2, charge -1, SMILES CCCCCCCC/C=C\CCCCCCCC(=O)[O-]

The same reaction in each source database:
- BiGG r2509 (Utilized transport): L-Carnitine [cytosol] + Octadecenoate (n-C18:1) [endoplasmic reticulum] = Octadecenoate (n-C18:1) [cytosol] + L-Carnitine [endoplasmic reticulum]
